One subsystem of OptFlux repository model iIN800, a genome-scale metabolic model of Saccharomyces cerevisiae S288C: 21 reactions and 16 genes.

reaction | equation | compartment | EC | gene rule | PMID
Hypothetical enzyme | NAD(+)_C21H27N7O14P2 + (S)-1-pyrroline-5-carboxylate_C5H7NO2 => glutamate_C5H9NO4 + NADH_C21H29N7O14P2 | mitochondria | - | - | -
UDP-N-acetylglucosamine pyrophosphorylase | UTP_C9H15N2O15P3 + N-acetyl-D-glucosamine 1-phosphate_C8H16NO9P <=> UDP-N-acetyl-D-galactosamine_C17H27N3O17P2 + diphosphate_H4O7P2 | cytosol | 2.7.7.23 | QRI1 [YDL103C] | -
Chitin synthase 3 | UDP-N-acetyl-D-galactosamine_C17H27N3O17P2 => UDP_C9H14N2O12P2 + chitin | cytosol | 2.4.1.16 | CHS3 [YBR023C] | -
Chitin synthase 2 | UDP-N-acetyl-D-galactosamine_C17H27N3O17P2 => UDP_C9H14N2O12P2 + chitin | cytosol | 2.4.1.16 | CHS2 [YBR038W] | -
Chitin synthase 1 | UDP-N-acetyl-D-galactosamine_C17H27N3O17P2 => UDP_C9H14N2O12P2 + chitin | cytosol | 2.4.1.16 | CHS1 [YNL192W] | -
Delta-1-pyrroline-5-carboxylate dehydrogenase, mitochondrial | NADP(+)_C21H28N7O17P3 + L-glutamate 5-semialdehyde_C5H9NO3 => glutamate_C5H9NO4 + NADPH_C21H30N7O17P3 | mitochondria | 1.5.1.12 | PUT2 [YHR037W] | -
Phosphoacetylglucosamine mutase | N-acetyl-D-glucosamine 1-phosphate_C8H16NO9P <=> N-acetyl-D-glucosamine 6-phosphate_C8H16NO9P | cytosol | 5.4.2.3 | PCM1 [YEL058W] | -
Glucosamine 6-phosphate N-acetyltransferase | D-glucosamine 6-phosphate_C6H14NO8P + acetyl-CoA_C23H38N7O17P3S <=> coenzyme A_C21H36N7O16P3S + N-acetyl-D-glucosamine 6-phosphate_C8H16NO9P | cytosol | 2.3.1.4 | GNA1 [YFL017C] | -
NADP-specific glutamate dehydrogenase 1 | NH3_H3N + NADPH_C21H30N7O17P3 + 2-oxoglutarate_C5H6O5 => L-glutamate_C5H9NO4 + NADP(+)_C21H28N7O17P3 | cytosol | 1.4.1.4 | GDH1 [YOR375C] | -
NAD-specific glutamate dehydrogenase | NAD(+)_C21H27N7O14P2 + L-glutamate_C5H9NO4 => NADH_C21H29N7O14P2 + NH3_H3N + 2-oxoglutarate_C5H6O5 | cytosol | 1.4.1.2 | GDH2 [YDL215C] | -
Glutamate synthase [NADH] | NADH_C21H29N7O14P2 + L-glutamine_C5H10N2O3 + 2-oxoglutarate_C5H6O5 => NAD(+)_C21H27N7O14P2 + 2 L-glutamate_C5H9NO4 | cytosol | 1.4.1.14 | GLT1 [YDL171C] | -
Glutamate decarboxylase | L-glutamate_C5H9NO4 => gamma-aminobutyrate_C4H9NO2 + CO2_CO2 | cytosol | 4.1.1.15 | GAD1 [YMR250W] | -
4-aminobutyrate aminotransferase | gamma-aminobutyrate_C4H9NO2 + 2-oxoglutarate_C5H6O5 => succinate semialdehyde_C4H6O3 + L-glutamate_C5H9NO4 | cytosol | 2.6.1.19 | UGA1 [YGR019W] | -
Glutamine synthetase | NH3_H3N + ATP_C10H16N5O13P3 + L-glutamate_C5H9NO4 => ADP_C10H15N5O10P2 + phosphate_H3O4P + L-glutamine_C5H10N2O3 | cytosol | 6.3.1.2 | GLN1 [YPR035W] | -
Glutaminase B | L-glutamine_C5H10N2O3 => NH3_H3N + L-glutamate_C5H9NO4 | cytosol | 3.5.1.2 | - | -
NADP-specific glutamate dehydrogenase 2 | NH3_H3N + NADPH_C21H30N7O17P3 + 2-oxoglutarate_C5H6O5 => L-glutamate_C5H9NO4 + NADP(+)_C21H28N7O17P3 | cytosol | 1.4.1.4 | GDH3 [YAL062W] | -
Succinate-semialdehyde dehydrogenase [NADP+] | succinate semialdehyde_C4H6O3 + NADP(+)_C21H28N7O17P3 => succinate_C4H6O4 + NADPH_C21H30N7O17P3 | cytosol | 1.2.1.16 | UGA2 [YBR006W] | -
Glutaminase A | L-glutamine_C5H10N2O3 => NH3_H3N + L-glutamate_C5H9NO4 | cytosol | 3.5.1.2 | - | -
Glucosamine--fructose-6-phosphate aminotransferase [isomerizing] | beta-D-fructofuranose 6-phosphate_C6H13O9P + L-glutamine_C5H10N2O3 => D-glucosamine 6-phosphate_C6H14NO8P + L-glutamate_C5H9NO4 | cytosol | 2.6.1.16 | GFA1 [YKL104C] | -
Glucosamine-6-phosphate deaminase | D-glucosamine 6-phosphate_C6H14NO8P => beta-D-fructofuranose 6-phosphate_C6H13O9P + NH3_H3N | cytosol | 5.3.1.10 | - | -
Phosphoacetylglucosamine mutase | D-glucosamine 6-phosphate_C6H14NO8P <=> D-glucosamine 1-phosphate_C6H14NO8P | cytosol | 5.4.2.3 | PCM1 [YEL058W] | -

Subsystem: Glutamate metabolism (aminosugars metabolism)